Kras mouse PMID:29191600
GO-CAM causal activity model. Organism: Mus musculus.

Activities:
1. activity of Kras [mutant phenotype: PMID 29191600]
   is causally upstream of or within gene expression [mutant phenotype: PMID 29191600]

Gene products: Kras